Organism: Chlorobium chlorochromatii (strain CaD3)

Member: Glycerol-3-phosphate acyltransferase, gene plsY (Cag_2025), UniProt Q3AP02, EC 2.3.1.275
  an acyl phosphate + sn-glycerol 3-phosphate = a 1-acyl-sn-glycero-3-phosphate + phosphate [RHEA:34075]
  Location: Cell inner membrane; Multi-pass membrane protein
  Evidence for the pathway: by sequence model

Pathway: phospholipid metabolism (lipid metabolism) in Chlorobium chlorochromatii (strain CaD3).
